ACSL4 (Long-chain-fatty-acid--CoA ligase 4, O60488), Homo sapiens
============================================================

Lipid metabolism enzyme curated in SwissLipids (SLP:000000201). Curated reactions: 2.

1. ATP + (E)-hexadec-2-enoate + CoA => AMP + (2E)-hexadecenoyl-CoA + diphosphate (RHEA:36140)
2. CoA + ATP + hexadecanoate => hexadecanoyl-CoA + diphosphate + AMP (RHEA:30752)